MNXR122436: aqualysin 1

Reaction: an ester of aromatic amino acids (MNXM16157) + H2O (WATER) = 2 an alpha amino acid (MNXM735841)
Not balanced or not checked.
EC numbers: 3.4.21.111 (aqualysin 1)

The same reaction in each source database:
- MetaCyc RXN-8708: H2O + an ester of aromatic amino acids => 2 an aromatic amino acid
